The Transmembrane Carotenoid Radical Channel (CRC) Family (TC 1.D.49)

Transporter Classification Database family. Class 1: Channels/Pores; subclass 1.D: Non-Ribosomally Synthesized Channels.

Carotenoids are a diverse group of terpenoid pigments that originated in prokaryotes over 3 billion years ago. Their primary function in plants is to serve as photomodulators of the oxidizing side of Photosystem II. In animals, which must acquire carotenoids from their diets, carotenoids serve a host of functions and are viewed primarily as efficient scavengers of singlet oxygen and radicals within the domain of membranes where they reside. Carotenoids react cooperatively and synergistically with vitamins C and E, serving to regenerate a pro-oxidant radical carotenoid after the antioxidant reduction of a radical species. A hypothesis has been proposed suggesting that carotenoids may serve as transmembrane radical channels (Johnson 2009). In this capacity carotenoids may reduce radicals in one biological compartment, while simultaneously being reduced in another. The benefit of rapid radical quenching across membrane compartments by transmembrane- spanning carotenoids such as zeaxanthin and lutein may be especially advantageous to intra- and extracellular redox control.